Category: Spectrin
Organism: Homo sapiens
Source: UniProt family, family

Members (7):
- SPTA1, SPTAN1, SPTB, SPTBN1, SPTBN2, SPTBN4, SPTBN5